Pathway figure: A schematic of the core anthocyanin biosynthetic pathway (ABP; rectangle) and its regulation (ellipse)
Paper: Flower color as a model system for studies of plant evo-devo. James M. Sobel, et al. Front Plant Sci. 2013;4:321. PMC3748380, Figure 1

Caption: A schematic of the core anthocyanin biosynthetic pathway (ABP; rectangle) and its regulation (ellipse). The core enzymes of the ABP are listed as abbreviations above the arrows in boxes, while the products of each enzymatic reaction are listed next to the arrows. The hexagon labeled “MYB” can refer to either R2R3-MYB or R3-MYB proteins. The MBW complex is known to regulate the ABP, as well as several other aspects of epidermal cell differentiation (connected by arrows). The precise ABP targets of the MBW complex vary among species, so no connections are drawn. For simplicity, various ABP repressors are not shown. Additional non-anthocyaninic flavonoids produced as side branches of the core ABP are connected by arrows to the ABP. Abbreviations: CHS, chalcone synthase; CHI, chalcone isomerase; F3H, flavonoid 3-hydroxylase; F3′H, flavonoid 3′ hydroxylase; F3′5′H, flavonoid 3′ 5′ hydroxylase; DFR, dihydroflavonol 4-reductase; ANS, anthocyanidin synthase.
